Caption: Graphical illustration describing the 2OHOA mechanism of action to inhibit Notch2 and Notch3 signaling. Model for activated Notch2/3 signaling (left panel). Proposal model for 2OHOA mechanism of action (right panel) where its interaction with the furin enzyme prevents Notch2 processing in Golgi. Instead, Notch3 is transcriptionally repressed probably by indirect 2OHOA mechanism (indicated as dashed line). In addition, HES1 overexpression partially inhibits the 2OHOA effect on viability (narrower dashed line). Continuous lines indicate activation while transparent continuous lines represent lower activation of the pathway
Paper: Targeting the Notch-Furin axis with 2-hydroxyoleic acid: a key mechanism in glioblastoma therapy. Raquel Rodríguez-Lorca, et al. Cell Oncol (Dordr). 2024 Oct 14;48(2). PMC11996967, F6
Pathway figure: Graphical illustration describing the 2OHOA mechanism of action to inhibit Notch2 and Notch3 signaling
